Molecular Pathogenesis of Endometrial and Ovarian Cancer
Molecular Pathogenesis of Endometrial and Ovarian Cancer. Melissa A. Merritt, et al. Cancer Biomark. ;9(0):10.3233/CBM-2011-0167. PMC3822435, F3

Three pathways for ovarian cancer are proposed: Pathway 1 begins in the ovary in a majority of cases within Mullerian inclusion cysts (MICs). MICs may form when the ovarian surface or other epithelium (such as salpingeal) becomes entrapped after ovulation or by surface adhesion. MICs have been the classic explanation for the origin of benign serous and mucinous cystadenomas, some of which may progress through borderline counterparts, serous borderline or mucinous borderline, into carcinomas. Pathway I may apply to some low grade invasive serous carcinomas. Pathway II describes the origin of endometrioid and clear cell carcinoma from endometriosis derived from transpo1t and implantation of endometrial cells from the uterus. Counterparts of each type may occur in the uterine lining. Pathway III involves the origin of metastatic (high grade) serous carcinomas and is best characterized in the distal fallopian tube [adapted from ].

Possible Homo sapiens genes, matched automatically to the figure's text: BRCA1, BRCA2, PTEN, CTNNB1
